# Bisucaberin
KEGG compound C22917
Also called: 1,12-Dihydroxy-1,6,12,17-tetrazacyclodocosane-2,5,13,16-tetrone

Properties:
- Formula: C18H32N4O6
- Exact mass: 400.2322
- Mol weight: 400.47

Reactions:
- ATP + Bisucaberin B <=> AMP + Diphosphate + Bisucaberin (R13319, EC 6.3.2.64)
- 2 ATP + 2 N1-Hydroxy-N1-succinylcadaverine <=> 2 AMP + 2 Diphosphate + Bisucaberin (R13320, EC 6.3.2.64)

Pathways:
- Biosynthesis of various siderophores (map00975)

Cross-references:
- CAS: 112972-60-8
- PubChem: 497620268
- PDB-CCD: OX8[PDBj]
